Reaction: N-Acetyl-L-tryptophanamide (MNXM164941) + O2 (MNXM735438) = N-Acetyl-alpha,beta-dehydro-L-tryptophanamide (MNXM168438) + H2O2 (MNXM732620)
Not balanced or not checked.

The same reaction in each source database:
- SABIO-RK: O2 + N-Acetyl-L-tryptophanamide = H2O2 + N-Acetyl-alpha,beta-dehydro-L-tryptophanamide

Names: tryptophan alpha,beta-oxidase
EC numbers: 1.3.3.10 (tryptophan alpha,beta-oxidase)
Source identifiers: SABIO-RK 7181
MetaNetX MNXR133256
